Tricarboxylic acid cycle in Helicobacter pylori (strain J99 / ATCC 700824) (Campylobacter pylori J99)

Class: Carbohydrate metabolism

Sub-pathway: (S)-malate from fumarate
Step 1 of 1: Fumarate hydratase class II, gene fumC (jhp_1245), UniProt Q9ZJQ9, EC 4.2.1.2
  (S)-malate = fumarate + H2O [RHEA:12460]
  Location: Cytoplasm
  Evidence for the pathway: by sequence model

Sub-pathway: oxaloacetate from (S)-malate (quinone route)
Step 1 of 1: Malate:quinone oxidoreductase, gene mqo (jhp_0079), UniProt Q9ZMY5, EC 1.1.5.4
  (S)-malate + a quinone = a quinol + oxaloacetate [RHEA:46012]
  Cofactors: FAD
  Location: Cell membrane; Peripheral membrane protein
  Function: Catalyzes oxidation of malate to oxaloacetate in the citric acid cycle. Donates electrons to quinones of the electron transfer chain (By similarity).

Sub-pathway: isocitrate from oxaloacetate
Step 1 of 2: Citrate synthase, gene gltA (jhp_0022), UniProt Q9ZN37, EC 2.3.3.16
  oxaloacetate + acetyl-CoA + H2O = citrate + CoA + H(+) [RHEA:16845]
Step 2 of 2: Aconitate hydratase B, gene acnB (jhp_0716), UniProt Q9ZL64, EC 4.2.1.3, 4.2.1.99
  citrate = D-threo-isocitrate [RHEA:10336]
  (2S,3R)-3-hydroxybutane-1,2,3-tricarboxylate = 2-methyl-cis-aconitate + H2O [RHEA:17941]
  Cofactors: [4Fe-4S] cluster
  Function: Involved in the catabolism of short chain fatty acids (SCFA) via the tricarboxylic acid (TCA)(acetyl degradation route) and probably via the 2-methylcitrate cycle I (propionate degradation route). Catalyzes the reversible isomerization of citrate to isocitrate via cis-aconitate. Catalyzes the hydration of 2-methyl-cis-aconitate to yield (2R,3S)-2-methylisocitrate. The apo form of AcnB functions as a RNA-binding regulatory protein.
  Evidence for the pathway: by similarity
